Disease: Arthrogryposis multiplex congenita
KEGG disease H02299
Category: Congenital malformation

Arthrogryposis multiplex congenita (AMC) is a group of disorders characterized by non-progressive joint contractures from birth. There are various etiologies for AMC including genetic and environmental depends on the specific type. It has been reported that mutations in ERGIC1 cause AMC neuropathic type. ERGIC1 encodes a membrane protein which has a possible role in transport between endoplasmic reticulum and Golgi.

Genes:
  (AMC1) LGI4 (leucine rich repeat LGI family member 4)
  (AMC2) ERGIC1 (endoplasmic reticulum-golgi intermediate compartment 1)
  (AMC3) SYNE1 (spectrin repeat containing nuclear envelope protein 1)
  (AMC4) SCYL2 (SCY1 like pseudokinase 2)
  (AMC5) TOR1A (torsin family 1 member A)
  (AMC6) NEB (nebulin)
  (AMC7) THOC2 (THO complex subunit 2)

Pathways:
  Cytoskeleton in muscle cells (hsa04820)

Networks:
  Cytoskeleton in muscle cells (nt06539)
  Spliceosome (nt06547)

Subgroups:
  Arthrogryposis multiplex congenita, neurogenic, with myelin defect (AMC1)
  AMC, neurogenic type (AMC2)
  AMC, myogenic type (AMC3)
  AMC, neurogenic, with agenesis of the corpus callosum (AMC4)

Classification:
  Human diseases in ICD-11 classification > 20 Developmental anomalies > Multiple developmental anomalies or syndromes > LD26  Syndromes with limb anomalies as a major feature
  Pathway-based classification of diseases > Replication, repair and transcription > nt06547  Spliceosome
  Pathway-based classification of diseases > Cellular process > nt06539  Cytoskeleton in muscle cells

Cross-references:
  ICD-11: LD26.41
  MeSH: C536614
  OMIM: 617468 208100 618484 618766 618947 619334 301127

References:
  Ma L and Yu X. Arthrogryposis multiplex congenita: classification, diagnosis, perioperative care, and anesthesia. Front Med 11:48-52 (2017) doi:10.1007/s11684-017-0500-4
  Xue S et al. Loss-of-Function Mutations in LGI4, a Secreted Ligand Involved in Schwann Cell Myelination, Are Responsible for Arthrogryposis Multiplex Congenita. Am J Hum Genet 100:659-665 (2017) PMID:28318499 [LGI4]
  Reinstein E et al. Mutations in ERGIC1 cause Arthrogryposis multiplex congenita, neuropathic type. Clin Genet 93:160-163 (2018) PMID:28317099 [ERGIC1]
  Attali R et al. Mutation of SYNE-1, encoding an essential component of the nuclear lamina, is responsible for autosomal recessive arthrogryposis. Hum Mol Genet 18:3462-9 (2009) PMID:19542096 [SYNE1]
  Seidahmed MZ et al. Recessive mutations in SCYL2 cause a novel syndromic form of arthrogryposis in humans. Hum Genet 139:513-519 (2020) PMID:31960134 [SCYL2]
  Isik E et al. Biallelic TOR1A mutations cause severe arthrogryposis: A case requiring reverse phenotyping. Eur J Med Genet 62:103544 (2019) PMID:30244176 [TOR1A]
  Feingold-Zadok M et al. Mutations in the NEB gene cause fetal akinesia/arthrogryposis multiplex congenita. Prenat Diagn 37:144-150 (2017) PMID:27933661 [NEB]
  Tamhankar V et al. Novel Consensus Splice Site Pathogenic Variation in THOC2 Gene Leads to Recurrent Arthrogryposis Multiplex Congenita Phenotype: A Case Report. Cureus 13:e19682 (2021) PMID:34976470 [THOC2]
